ModE (Transcriptional regulator ModE, modE, UniProt P0A9G8)

Organism: Escherichia coli K-12
Copies in the complex: 2

Function
The ModE-Mo complex acts as a repressor of the modABC operon, involved in the transport of molybdate. Upon binding molybdate, the conformation of the protein changes, promoting dimerization of ModE-Mo. The protein dimer is then competent to bind a DNA region, upstream of the modABC operon, which contains an 8-base inverted repeat 5'-TAACGTTA-3' flanked by two CAT boxes. Acts also as an enhancer of the expression of genes coding for molybdoenzymes, both directly and indirectly. ModE also interacts with tungstate.

Reactions it takes part in
ModE + Molybdate => ModE-MoO42- DNA-binding transcriptional dual regulator